beta-D-GalNAc-(1->4)-alpha-L-Rha-(1->3)-alpha-D-GlcNAc6Ac-PP-Und (cpd47240) in ModelSEED biochemistry

formula C79H128N2O22P2, charge -2, mass 1519.828; SMILES CC(=O)N[C@H]1[C@H](O[C@@H]2[C@@H](O)[C@@H](O)[C@H](O[C@H]3[C@H](O)[C@@H](COC(C)=O)O[C@H](OP(=O)([O-])OP(=O)([O-])OC/C=C(/C)CC/C=C(/C)CC/C=C(/C)CC/C=C(/C)CC/C=C(/C)CC/C=C(/C)CC/C=C(/C)CC/C=C(/C)CC/C=C(\C)CC/C=C(\C)CCC=C(C)C)[C@@H]3NC(C)=O)O[C@H]2C)O[C@H](CO)[C@H](O)[C@@H]1O; InChIKey WDUDWLQPEWARDQ-CSIFTYKCSA-L

Synonyms: N-acetyl-beta-D-galactosaminyl-(1->4)-alpha-L-rhamnopyranosyl-(1->3)-N,6-diacetyl-alpha-D-glucosaminyl-diphospho-ditrans,octacis-undecaprenol

MetaCyc CPD-24431

Formed in:
- UDP-GalNAc + alpha-L-Rha-(1->3)-alpha-D-GlcNAc6Ac-PP-Und <=> UDP + H+ + beta-D-GalNAc-(1->4)-alpha-L-Rha-(1->3)-alpha-D-GlcNAc6Ac-PP-Und (rxn57124)
Consumed in:
- dTDP-4-deoxy-4-[(S)-3-hydroxybutanoylamino]-alpha-D-quinovose + beta-D-GalNAc-(1->4)-alpha-L-Rha-(1->3)-alpha-D-GlcNAc6Ac-PP-Und <=> H+ + dTDP + alpha-DQui4NBuS3OH-(1->4)-beta-D-GalNAc-(1->4)-alpha-L-Rha-(1->3)-alpha-D-GlcNAc6Ac-PP-Und (rxn58958)